A lipid-related gene of Rattus norvegicus (LIPID MAPS Proteome Database).

EC Number: 2.4.1.40
Catalytic Activity: UDP-alpha-D-galactose + alpha-L-fucosyl- (1->2)-D-galactosyl-R = UDP + alpha-D-galactosyl-(1->3)-(alpha-L- fucosyl-(1->2))-D-galactosyl-R.
Catalytic Activity: UDP-N-acetyl-alpha-beta-D-galactosamine + glycoprotein-alpha-L-fucosyl-(1->2)-D-galactose = UDP + glycoprotein-N-acetyl-alpha-D-galactosaminyl-(1->3)-(alpha-L- fucosyl-(1->2))-beta-D-galactose.
Cofactor: Name=Mn(2+); Xref=ChEBI:CHEBI:29035; Evidence= ; Note=Binds 1 Mn(2+) ion per subunit. ;
Function: Posseses strong B transferase activity and a weak A transferase activity
Pathway: Protein modification; protein glycosylation.
Similarity: Belongs to the glycosyltransferase 6 family
Subcellular Location: Golgi apparatus, Golgi stack membrane; Single-pass type II membrane protein. Secreted. Note=Membrane- bound form in trans cisternae of Golgi. Secreted into the body fluid (By similarity)
Tissue Specificity: Large intestine, caecum, stomach, pancreas, submaxillary gland and kidney (at protein level). Ubiquitous. {ECO:0000269 PubMed:12180981, ECO:0000269 PubMed:12237302, ECO:0000269 PubMed:12799344}.
KEGG pathways: Glycosphingolipid biosynthesis - lacto and neolacto series; Metabolic pathways
GO function: alpha-1,3-galactosyltransferase activity (IDA); fucosylgalactoside 3-alpha-galactosyltransferase activity (IEA); glycoprotein-fucosylgalactoside alpha-N-acetylgalactosaminyltransferase activity (IDA); metal ion binding (IEA)
GO process: cellular oligosaccharide metabolic process (IMP); negative regulation of apoptotic process (IMP); positive regulation of cell proliferation (IMP); protein glycosylation (IEA); response to nematode (IEP); response to retinoic acid (IEP)
GO component: cytoplasmic vesicle (IDA); extracellular region (IEA); Golgi apparatus (IDA); integral component of membrane (IEA)
Domains: Glycosyl transferase, family 6; Nucleotide-diphospho-sugar transferases

Together, these records describe Abo, ABO blood group (transferase A, alpha 1-3-N-acetylgalactosaminyltransferase; transferase B, alpha 1-3-galactosyltransferase) (Rattus norvegicus).